Organism: Desulfovibrio vulgaris Hildenborough
Source: RegPrecise 3
Regulator type: Transcription factor
Size: 2 genes in 1 operons
Method: comparative genomics reconstruction; positions are relative to the first gene's start codon

Regulated operons:
Operon DVU0805-DVU0806
  Site: GTAAACTTTTTATTTAC at -148 (score 5.6)
  DVU0805: hypothetical protein
  DVU0806: Chemotaxis protein CheYI, putative

Regulon: DVU0804 regulon
Regulator family: Fis
Regulator locus tag: DVU0804
Regulog: DVU0804 - Desulfovibrionales
